References for The Australian Scorpion Toxin (Liotoxin) Family (TC 8.B.20)
============================================================

Smith, J.J., J.M. Hill, M.J. Little, G.M. Nicholson, G.F. King, and P.F. Alewood. (2011). Unique scorpion toxin with a putative ancestral fold provides insight into evolution of the inhibitor cystine knot motif. Proc. Natl. Acad. Sci. USA 108: 10478-10483.